Relations of Homo sapiens PAGE4 in Comparative Toxicogenomics Database, through Pathway Commons
Pathway Commons computed the links between genes from records about chemicals. Many just mean that two genes share a chemical or a treatment in the cited papers.

PAGE4 has its expression controlled by NOG [PMID 27188386].
PAGE4 is affected by O-methyleugenol [PMID 32234424]; Resveratrol [PMID 23557933]; Selenium [PMID 19244175]; aflatoxin B1 [PMID 22100608, 32234424]; benzo[a]pyrene [PMID 27901495, 32234424]; beta-naphthoflavone [PMID 32858204]; bis(2-ethylhexyl) phthalate [PMID 31163220]; butanal [PMID 26079696]; carbamazepine [PMID 25979313]; cyclosporin A [PMID 20106945]; cytarabine [PMID 21198554]; dorsomorphin [PMID 27188386]; entinostat [PMID 26272509, 27188386]; fonofos [PMID 22847954]; leflunomide [PMID 28988120]; mifepristone [PMID 17584828]; paracetamol [PMID 26690555]; parathion [PMID 22847954]; phenylmercury acetate [PMID 26272509, 27188386]; sodium arsenite [PMID 29301061]; terbufos [PMID 22847954]; valproic acid [PMID 25979313, 28001369, 29154799].